Drug: Epipropidine (USAN/INN)
KEGG drug D04027

## Properties
  Formula: C16H28N2O2
  Exact mass: 280.2151
  Mol weight: 280.41

## Efficacy
  Antineoplastic

## Class
  Antineoplastic
  DG01677  Alkylating agent
  DG01725  Epoxide

## Classification
  Drug groups > Antineoplastic > DG01677  Alkylating agent > DG01725  Epoxide

## Cross-references
  CAS: 5696-17-3
  PubChem: 47205995
  LigandBox: D04027
  NIKKAJI: J8.052G
